# Cefotetan (JP18/USP/INN)
KEGG drug D00260

## Properties
  Formula: C17H17N7O8S4
  Exact mass: 575.0021
  Mol weight: 575.63

## Efficacy
  Antibacterial, Cell wall biosynthesis inhibitor

## Targets
  penicillin binding protein

## Pathways of the targets
  Peptidoglycan biosynthesis (ko00550)

## Class
  Antibacterial
  DG01710  beta-Lactam antibiotic
  DG01714  Cephalosporin skeleton group
  DG01488  Cephem
  DG01775  Second-generation cephalosporin

## Classification
  Anatomical Therapeutic Chemical (ATC) classification > J ANTIINFECTIVES FOR SYSTEMIC USE > J01 ANTIBACTERIALS FOR SYSTEMIC USE > J01D OTHER BETA-LACTAM ANTIBACTERIALS > J01DC Second-generation cephalosporins > J01DC05 Cefotetan
  Drug groups > Antibacterial > DG01710  beta-Lactam antibiotic > DG01714  Cephalosporin skeleton group > DG01488  Cephem > DG00561  Cefotetan
  Drug groups > Antibacterial > DG01775  Second-generation cephalosporin > DG00561  Cefotetan
  Antimicrobials > Antibacterials > Cell wall biosynthesis inhibitor, beta-lactam > Second-generation cephalosporin
  Drugs listed in the Japanese Pharmacopoeia > Chemicals

## Comment
  Same as: C06886
  ATC code: J01DC05
  Chemical structure group: DG00561
  Product (DG00561): D02228<US>

## Cross-references
  CAS: 69712-56-7
  PubChem: 7847326
  LigandBox: D00260
  NIKKAJI: J34.283A
